Organism: Homo sapiens
Source: CORUM
Purification: molecular sieving
Reference: PMID 24532666

Subunits (4):
- EIF2B2 (eukaryotic translation initiation factor 2B subunit beta): Translation initiation factor eIF2B subunit beta
- EIF2B3 (eukaryotic translation initiation factor 2B subunit gamma): Translation initiation factor eIF2B subunit gamma
- EIF2B4 (eukaryotic translation initiation factor 2B subunit delta): Translation initiation factor eIF2B subunit delta
- EIF2B5 (eukaryotic translation initiation factor 2B subunit epsilon): Translation initiation factor eIF2B subunit epsilon

Complex: EIF2B2-EIF2B3-EIF2B4-EIF2B5 complex
Synonyms: eIF2B(beta, gamma, delta, epsilon) complex
Functions: translation initiation factor activity; regulation of translational initiation
